One subsystem of  (BioModels MODEL2408040003), a genome-scale metabolic model of an unnamed organism: 69 reactions and 39 genes.

1. Adenosine deaminase, EC 3.5.4.4
   H2O + H + Adenosine -> Ammonium + Inosine  (cytosol)
   Genes: LdBPK_330250

2. purine nucleosidase (inosine), EC 3.2.2.1
   H2O + Inosine -> D_Ribose + Hypoxanthine  (cytosol)
   Genes: LdBPK_292910

3. purine nucleoside  phosphorylase  Deoxyinosine, EC 2.4.2.1
   Phosphate + Deoxyinosine <-> 2 Deoxy D ribose 1 phosphate + Hypoxanthine  (cytosol)

4. Adenosine deaminase, EC 3.5.4.4
   H + H2O + Adenosine -> Inosine + Ammonium  (E.R.)
   Genes: LdBPK_330250

5. Adenosine deaminase, EC 3.5.4.4
   H2O + H + Adenosine -> Ammonium + Inosine  (glycosome)
   Genes: LdBPK_330250

6. Adenosine deaminase, EC 3.5.4.4
   H2O + H + Adenosine -> Ammonium + Inosine  (mitochondria)
   Genes: LdBPK_330250

7. adenylosuccinate synthetase (ADSS), EC 6.3.4.4
   L_Aspartate + GTP + IMP -> Phosphate + 2 H + GDP + N6 1 2 Dicarboxyethyl AMP  (cytosol)
   Genes: LdBPK_131090

8. adenylsuccinate lyase (ASL), EC 4.3.2.2
   N6 1 2 Dicarboxyethyl AMP <-> AMP + Fumarate  (cytosol)
   Genes: LdBPK_040440

9. adenylosuccinate lyase (ASL), EC 4.3.2.2
   S 2 5 Amino 1 5 phospho D ribosyl imidazole 4 carboxamidosuccinate <-> Fumarate + 5 Amino 1 5 Phospho D ribosyl imidazole 4 carboxamide  (cytosol)
   Genes: LdBPK_040440

10. 1-(5'-Phosphoribosyl)-5-amino-4-imidazolecarboxamide:pyrophosphate phosphoribosyltransferase, EC 2.4.2.7
   Diphosphate + 5 Amino 1 5 Phospho D ribosyl imidazole 4 carboxamide <-> 5 Phospho alpha D ribose 1 diphosphate + 5 Amino 4 imidazolecarboxyamide  (cytosol)
   Genes: LdBPK_260120

11. guanine phosphoribosyltransferase, EC 2.4.2.7
   5 Phospho alpha D ribose 1 diphosphate + Guanine <-> Diphosphate + GMP  (cytosol)
   Genes: LdBPK_260120

12. guanylate kinase (GMP:ATP), EC 2.7.4.8
   ATP + GMP <-> ADP + GDP  (cytosol)
   Genes: LdBPK_331150 or LdBPK_362390

13. adenine phosphoribosyltransferase, EC 2.4.2.7
   Adenine + 5 Phospho alpha D ribose 1 diphosphate <-> AMP + Diphosphate  (cytosol)
   Genes: LdBPK_260120

14. nucleoside-triphosphatase  (ATP maintenance requirment), EC 3.6.1.15
   ATP + H2O -> ADP + Phosphate + H  (cytosol)
   Genes: LdBPK_364860

15. purine nucleosidase (adenosine), EC 3.2.2.1
   H2O + Adenosine -> Adenine + D_Ribose  (cytosol)
   Genes: LdBPK_292910

16. adenine aminohydrolase, EC 3.5.4.2
   H2O + Adenine -> Ammonia + Hypoxanthine  (cytosol)
   Genes: LdBPK_352200

17. purine nucleosidase (guanosine), EC 3.2.2.1
   H2O + Guanosine -> D_Ribose + Guanine  (cytosol)
   Genes: LdBPK_292910

18. guanine deaminase, EC 3.5.4.3
   H2O + H + Guanine -> Ammonium + Xanthine  (cytosol)
   Genes: LdBPK_290920

19. purine nucleosidase (xanthosine), EC 3.2.2.1
   H2O + Xanthosine -> D_Ribose + Xanthine  (cytosol)
   Genes: LdBPK_292910

20. phosphoribosylpyrophosphate synthetase, EC 2.7.6.1
   ATP + alpha D Ribose 5 phosphate -> H + AMP + 5 Phospho alpha D ribose 1 diphosphate  (cytosol)
   Genes: LdBPK_081040 or LdBPK_080520

21. phosphoribosylpyrophosphate synthetase, EC 2.7.6.1
   ATP + alpha D Ribose 5 phosphate -> H + AMP + 5 Phospho alpha D ribose 1 diphosphate  (glycosome)
   Genes: LdBPK_365630 or LdBPK_332040

22. hypoxanthine guanine phosphoribosyltransferase (Hypoxanthine), EC 2.4.2.8
   Hypoxanthine + 5 Phospho alpha D ribose 1 diphosphate -> Diphosphate + IMP  (glycosome)
   Genes: LdBPK_210980

23. IMP dehydrogenase, glycosome, EC 1.1.1.205
   H2O + Nicotinamide adenine dinucleotide + IMP -> H + Nicotinamide adenine dinucleotide reduced + Xanthosine 5 phosphate  (glycosome)
   Genes: LdBPK_191590

24. GMP synthase (glutamine-hydrolysing), EC 6.3.5.2
   H2O + ATP + L_Glutamine + Xanthosine 5 phosphate -> 2 H + AMP + Diphosphate + L_Glutamate + GMP  (glycosome)
   Genes: LdBPK_220013

25. hypoxanthine-guanine phosphoribosyltransferase, EC 2.4.2.8
   5 Phospho alpha D ribose 1 diphosphate + Guanine <-> Diphosphate + GMP  (glycosome)
   Genes: LdBPK_210980

26. GMP reductase, EC 1.7.1.7
   2 H + Nicotinamide adenine dinucleotide phosphate reduced + GMP -> Ammonium + Nicotinamide adenine dinucleotide phosphate + IMP  (glycosome)
   Genes: LdBPK_170870

27. Adenosine monophosphate deaminase, EC 3.5.4.6
   H2O + AMP <-> Ammonia + IMP  (glycosome)
   Genes: LdBPK_040270 or LdBPK_130870 or LdBPK_322690 or LdBPK_354860

28. xanthine phosphoribosyltransferase, EC 2.4.2.22
   5 Phospho alpha D ribose 1 diphosphate + Xanthine <-> Diphosphate + Xanthosine 5 phosphate  (glycosome)
   Genes: LdBPK_210990

29. adenylate kinase or AMP Kinase, EC 2.7.4.3
   ATP + AMP <-> 2 ADP  (cytosol)
   Genes: (LdBPK_340120 and LdBPK_340130) or LdBPK_040960

30. adenylate kinase or AMP Kinase, EC 2.7.4.3
   AMP + ATP <-> 2 ADP  (flagellum)
   Genes: LdBPK_211490

31. adenylate kinase or AMP Kinase, EC 2.7.4.3
   ATP + AMP <-> 2 ADP  (glycosome)
   Genes: LdBPK_361410 or LdBPK_252480

32. adenosine kinase, EC 2.7.1.20
   ATP + Adenosine <-> ADP + H + AMP  (cytosol)
   Genes: LdBPK_300940 or LdBPK_343380 or LdBPK_300950

33. adenosine kinase, EC 2.7.1.20
   Adenosine + ATP <-> H + ADP + AMP  (E.R.)
   Genes: LdBPK_300940 or LdBPK_343380 or LdBPK_300950

34. adenosine kinase, EC 2.7.1.20
   ATP + Adenosine <-> ADP + H + AMP  (glycosome)
   Genes: LdBPK_300940 or LdBPK_343380 or LdBPK_300950

35. adenosine kinase, EC 2.7.1.20
   ATP + Adenosine -> H + ADP + AMP  (mitochondria)
   Genes: LdBPK_300940 or LdBPK_300950 or LdBPK_343380

36. Deoxyadenosine deaminase, EC 3.5.4.4
   H2O + Deoxyadenosine <-> Ammonia + Deoxyinosine  (cytosol)
   Genes: LdBPK_330250

37. deoxyadenylate kinase, EC 2.7.4.11
   ATP + dAMP <-> ADP + dADP  (flagellum)
   Genes: LdBPK_211490 or LdBPK_160030

38. deoxyadenylate kinase, EC 2.7.4.11
   ATP + dAMP <-> ADP + dADP  (glycosome)
   Genes: LdBPK_252480 or LdBPK_361410

39. Guanosine 3'-diphosphate 5'-triphosphate 5'-phosphohydrolase, EC 3.6.1.11
   H2O + Guanosine 3 diphosphate 5 triphosphate <-> Phosphate + H + Guanosine 3 5 bis diphosphate  (cytosol)
   Genes: LdBPK_010310

40. Guanosine 3'-diphosphate 5'-triphosphate 5'-phosphohydrolase, acidocalcisomal, EC 3.6.1.11
   H2O + Guanosine 3 diphosphate 5 triphosphate <-> Phosphate + H + Guanosine 3 5 bis diphosphate  (acidocalcisome)
   Genes: LdBPK_010310

41. guanylate kinase (GMP:ATP), EC 2.7.4.8
   ATP + GMP <-> ADP + GDP  (E.R.)
   Genes: LdBPK_362390 or LdBPK_331150

42. deoxyguanylate kinase (dGMP:ATP), EC 2.7.4.8
   ATP + dGMP <-> ADP + dGDP  (cytosol)
   Genes: LdBPK_331150 or LdBPK_362390

43. nucleoside-diphosphate kinase (ATP:dGDP), EC 2.7.4.6
   ATP + dGDP <-> ADP + dGTP  (cytosol)
   Genes: LdBPK_353910 and LdBPK_323110

44. deoxyguanylate kinase (dGMP:ATP), EC 2.7.4.8
   ATP + dGMP <-> ADP + dGDP  (E.R.)
   Genes: LdBPK_331150 or LdBPK_362390

45. nucleoside-diphosphate kinase (ATP:GDP), EC 2.7.4.6
   ATP + GDP <-> ADP + GTP  (cytosol)
   Genes: LdBPK_353910 and LdBPK_323110

46. nucleoside-diphophate kinase (ATP:IDP), EC 2.7.4.6
   ATP + H + dIDP <-> ADP + dITP  (cytosol)
   Genes: LdBPK_353910 and LdBPK_323110

47. nucleoside-diphosphate kinase (ATP:UDP), EC 2.7.4.6
   ATP + UDP <-> ADP + UTP  (cytosol)
   Genes: LdBPK_353910 and LdBPK_323110

48. nucleoside-diphosphate kinase (ATP:CDP), EC 2.7.4.6
   ATP + CDP <-> ADP + CTP  (cytosol)
   Genes: LdBPK_353910 and LdBPK_323110

49. nucleoside-diphosphate kinase (ATP:dTDP), EC 2.7.4.6
   ATP + dTDP <-> ADP + dTTP  (cytosol)
   Genes: LdBPK_353910 and LdBPK_323110

50. nucleoside-diphosphate kinase (ATP:dUDP), EC 2.7.4.6
   ATP + dUDP <-> ADP + dUTP  (cytosol)
   Genes: LdBPK_353910 and LdBPK_323110

51. nucleoside-diphosphate kinase (ATP:dCDP), EC 2.7.4.6
   ADP + dCTP <-> ATP + dCDP  (cytosol)
   Genes: LdBPK_353910 and LdBPK_323110

52. nucleoside-diphophate kinase (ATP:IDP), EC 2.7.4.6
   ATP + IDP <-> ADP + ITP  (cytosol)
   Genes: LdBPK_353910 and LdBPK_323110

53. nucleoside-diphosphate kinase (ATP:GDP), EC 2.7.4.6
   ATP + GDP <-> ADP + GTP  (nucleus)
   Genes: LdBPK_353910 and LdBPK_323110

54. nucleoside-diphophate kinase (ATP:IDP), EC 2.7.4.6
   H + ATP + dIDP <-> ADP + dITP  (nucleus)
   Genes: LdBPK_353910 and LdBPK_323110

55. nucleoside-diphosphate kinase (ATP:UDP), EC 2.7.4.6
   ATP + UDP <-> ADP + UTP  (nucleus)
   Genes: LdBPK_353910 and LdBPK_323110

56. nucleoside-diphosphate kinase (ATP:CDP), EC 2.7.4.6
   ATP + CDP <-> ADP + CTP  (nucleus)
   Genes: LdBPK_353910 and LdBPK_323110

57. nucleoside-diphosphate kinase (ATP:dTDP), EC 2.7.4.6
   ATP + dTDP <-> ADP + dTTP  (nucleus)
   Genes: LdBPK_353910 and LdBPK_323110

58. nucleoside-diphophate kinase (ATP:IDP), EC 2.7.4.6
   ATP + IDP <-> ADP + ITP  (nucleus)
   Genes: LdBPK_353910 and LdBPK_323110

59. ribonucleoside diphosphate  reductase  UDP nuclear  tryparedoxin, EC 1.17.4.1
   UDP + Reduced_tryparedoxin -> H2O + dUDP + Oxidized_tryparedoxin  (nucleus)
   Genes: (LdBPK_280980 and LdBPK_221110) or (LdBPK_271970 and LdBPK_280980)

60. nucleoside-diphosphate kinase (ATP:dUDP), EC 2.7.4.6
   ATP + dUDP <-> ADP + dUTP  (nucleus)
   Genes: LdBPK_353910 and LdBPK_323110

61. ribonucleoside  diphosphate reductase  CDP  nuclear  tryparedoxin, EC 1.17.4.1
   CDP + Reduced_tryparedoxin -> H2O + dCDP + Oxidized_tryparedoxin  (nucleus)
   Genes: (LdBPK_280980 and LdBPK_221110) or (LdBPK_271970 and LdBPK_280980)

62. nucleoside-diphosphate kinase (ATP:dCDP), EC 2.7.4.6
   ATP + dCDP <-> ADP + dCTP  (nucleus)
   Genes: LdBPK_353910 and LdBPK_323110

63. ribonucleoside  diphosphate  reductase  nuclear tryparedoxin, EC 1.17.4.1
   ADP + Reduced_tryparedoxin -> H2O + dADP + Oxidized_tryparedoxin  (nucleus)
   Genes: (LdBPK_280980 and LdBPK_221110) or (LdBPK_271970 and LdBPK_280980)

64. nucleoside-diphosphate kinase (ATP:dADP), EC 2.7.4.6
   ATP + dADP <-> ADP + dATP  (nucleus)
   Genes: LdBPK_353910 and LdBPK_323110

65. ribonucleoside diphosphate reductase GDP  nuclear tryparedoxin, EC 1.17.4.1
   GDP + Reduced_tryparedoxin -> H2O + dGDP + Oxidized_tryparedoxin  (nucleus)
   Genes: (LdBPK_280980 and LdBPK_221110) or (LdBPK_271970 and LdBPK_280980)

66. nucleoside-diphosphate kinase (ATP:dGDP), EC 2.7.4.6
   ATP + dGDP <-> ADP + dGTP  (nucleus)
   Genes: LdBPK_353910 and LdBPK_323110

67. deoxyadenosine  kinase, EC 2.7.1.76
   ATP + Deoxyadenosine -> ADP + H + dAMP  (cytosol)

68. deoxyadenylate kinase, EC 2.7.4.11
   ATP + dAMP <-> ADP + dADP  (cytosol)
   Genes: (LdBPK_340120 and LdBPK_340130) or LdBPK_040960

69. nucleoside-diphosphate kinase (ATP:dADP), EC 2.7.4.6
   ATP + dADP <-> ADP + dATP  (cytosol)
   Genes: LdBPK_353910 and LdBPK_323110

Genes: LdBPK_330250, LdBPK_352200, LdBPK_131090, LdBPK_364860, LdBPK_220013, LdBPK_290920, LdBPK_210980, LdBPK_191590, LdBPK_170870, LdBPK_292910, LdBPK_081040, LdBPK_080520, LdBPK_365630, LdBPK_332040, LdBPK_340120, LdBPK_340130, LdBPK_040960, LdBPK_211490, LdBPK_361410, LdBPK_252480, LdBPK_300940, LdBPK_343380, LdBPK_300950, LdBPK_260120, LdBPK_040440, LdBPK_040270, LdBPK_130870, LdBPK_322690, LdBPK_354860, LdBPK_160030, LdBPK_010310, LdBPK_331150, LdBPK_362390, LdBPK_210990, LdBPK_353910, LdBPK_323110, LdBPK_280980, LdBPK_221110, LdBPK_271970

Subsystem: *Purine Metabolism